Reaction: 2-Hydroxy-7-hydroxymethylchromene-2-carboxylate <-> 2-Hydroxy-4-hydroxymethylbenzalpyruvate (SABIO-RK)